# C3H_TRANSCRIPTION_FACTOR_FAMILY

Organism: Arabidopsis thaliana
Source: PlantGSEA

C3H Transcription Factor Family

Genes (162):
AT5G07040, AT4G13100, AT2G42030, AT2G44330, AT2G41980, AT2G25410, AT1G20823, AT1G21960, AT4G26580, AT1G72220, RHA2A, AT5G42200, AT4G10150, AT2G35910, AT1G68180, AT2G42350, AT3G18930, AT4G00305, AT1G33480, AT1G74370, AT1G22670, AT4G33940, AT3G11110, AT1G18470, AT3G58720,
AT4G01245, AT3G58030, Hrd1A, AT4G01270, AT2G37150, ARI14, ATL2, AT2G19610, AIRP1, AT4G10160, AT2G34990, AT5G01980, AT3G07200, AT1G22510, AT2G27940, AT3G07120, ARI13, AT5G01960, AT3G23060, ARI10, AT5G08139, AT1G69330, AT5G60820, AT3G02290, AT2G39100,
AT5G59000, AT3G60080, RHB1A, AT3G03550, AT4G30370, AT3G14970, AT1G51930, AT5G19430, AT1G80400, AT2G03000, AT5G41350, AT1G53010, SDIR1, AT2G20030, AT4G18110, AT1G72175, AT2G42360, AT1G63840, AT3G26730, AT1G73760, AT5G05530, AT5G47610, AT3G43430, AT5G41440, AIP2,
AT3G10910, AT2G37950, DAL1, AT5G55970, AT2G44580, ATL9, RING1, AT1G68200, AT1G77830, AT1G57730, AT5G06490, AT1G18760, MBR1, ATL43, SHA1, AT2G22120, RHA3A, AT4G38140, AT4G12190, AT5G45290, AT1G74410, AT5G05830, AT1G04360, AT3G14320, AT1G53820,
AT3G10810, SIS3, AT4G33565, AT5G15820, AT1G11020, AT2G15580, AT1G49850, AT3G19910, AT1G50440, ARI7, AT2G28920, AT2G18670, AT1G04790, AT3G25030, AT3G15740, AT5G05910, AT5G54990, ATL8, AT5G67120, SGR9, AT5G15790, AT3G30460, AT5G41450, AT1G14200, RMA2,
AT1G62370, AT5G66070, DEP, AT5G17600, XERICO, ARI9, AT3G02340, RIE1, AT1G73950, AT4G22250, DRIP2, AT1G04990, AT5G53910, AT2G35420, AT1G19310, AT5G12310, AT5G20885, LOG2, AT1G74620, AT1G68070, MEE16, AT1G28040, ARI16, BB, AT5G08750,
AT1G26800, AT4G28890, AT2G37580, LUL4, AT1G74990, AT2G23780, AT5G38895, AT5G41430, AT5G48655, RMA3, AT2G46495, Hrd1B

Collection: other
